A KEGG ortholog group

## Diseases
* Williams-Beuren syndrome (H01439)

## Functional classification
* KEGG Orthology (KO) > Brite Hierarchies > Protein families: genetic information processing > Transcription machinery
* Transcription machinery > Eukaryotic type > RNA polymerase II system > Other transcription-related factors > Others

The ortholog described above: general transcription factor II-I repeat domain-containing protein 1
KEGG ortholog K27274
Symbol: GTF2IRD1

## Genes in model organisms
* Homo sapiens (human): GTF2IRD1
* Mus musculus (house mouse): Gtf2ird1
* Rattus norvegicus (rat): Gtf2ird1
* Danio rerio (zebrafish): gtf2ird1

## Cross-references
* GO: 0001227

## References
* O'Mahoney JV et al. Identification of a novel slow-muscle-fiber enhancer binding protein, MusTRD1. Mol Cell Biol 18:6641-52 (1998) PMID:9774679
* Tussie-Luna MI et al. Repression of TFII-I-dependent transcription by nuclear exclusion. Proc Natl Acad Sci U S A 98:7789-94 (2001) doi:10.1073/pnas.141222298
